Reaction: S-adenosyl-L-homocysteine (MNXM1102167) + N(tele)-methyl-L-histidine residue (MNXM732491) = S-adenosyl-L-methionine (MNXM1363767) + Protein histidine (MNXM3704)
Not balanced or not checked.
Compounds:
- S-adenosyl-L-homocysteine (MNXM1102167; chebi:57856), C14H20N6O5S, charge 0, SMILES NC1=NC=NC2=C1N=CN2[C@@H]1O[C@H](CSCC[C@H]([NH3+])C(=O)[O-])[C@@H](O)[C@H]1O
- N(tele)-methyl-L-histidine residue (MNXM732491; chebi:16367), C7H9N3O*2, charge 0, SMILES [*]N[C@@H](CC1=CN(C)C=N1)C([*])=O
- S-adenosyl-L-methionine (MNXM1363767; chebi:59789), C15H23N6O5S, charge 1, SMILES C[S+](CC[C@H]([NH3+])C(=O)[O-])C[C@H]1O[C@@H](N2C=NC3=C2N=CN=C3N)[C@H](O)[C@@H]1O
- Protein histidine (MNXM3704; keggC:C00615), C7H8N4O2*2, charge 0, SMILES [*]NC(=O)[C@H](CC1=CNC=N1)NC([*])=O

The same reaction in each source database:
- MetaCyc: S-adenosyl-L-methionine + a [protein]-L-histidine => S-adenosyl-L-homocysteine + a [protein] Ntau-methyl-histidine + H+

Names: protein-histidine N-methyltransferase
EC numbers: 2.1.1.85 (protein-histidine N-methyltransferase)
Source identifiers: MetaCyc 2.1.1.85-RXN
MetaNetX MNXR115052
